Organism: Arabidopsis thaliana
Source: PlantGSEA

Genes (20):
AT1G63400, ARF4, AT1G63330, TAS3, AT1G63080, AT1G63130, AT1G63070, TASIR-ARF, RPF3, AT1G62590, MPK7, TAS3b, AT1G12775, RPF2, AT1G12300, AT1G63150, AT1G12620, AT1G63230, AT1G62910, CHX18

Gene list: HOWELL_NA-RNA_DIFF
Differentially regulated -Targeted by NA small RNAs (Table S1 PubmedID:17400893)
Collection: Literature
